EC 1.5.3.17: non-specific polyamine oxidase (BRENDA) (part 3 of 3)
Reaction: N1-acetylspermidine + O2 + H2O = putrescine + 3-acetamidopropanal + H2O2

Protein in Synechocystis sp. PCC 6803: slr5093 (Q6ZEN7) [Samasil 2017]
Substrates and products in Synechocystis sp. PCC 6803: substrate preference in decreasing order: spermine, spermidine, N1-acetylspermine [Samasil 2017]; N1-acetylspermine + O2 + H2O -> spermidine + N-acetyl-3-aminopropanal + H2O2 [Samasil 2017]; spermidine + O2 + H2O -> putrescine + 3-aminobutanal + H2O2 [Samasil 2017]; spermine + O2 + H2O -> spermidine + 3-aminopropanal + H2O2 [Samasil 2017]
Cofactors in Synechocystis sp. PCC 6803: FAD (purified enzyme shows absorbance peaks at 380 and 450 nm) [Samasil 2017]
KM in Synechocystis sp. PCC 6803: 0.098 mM for spermine (pH 8.5, 30°C) [Samasil 2017]; 0.456 mM for spermidine (pH 8.5, 30°C) [Samasil 2017]
kcat in Synechocystis sp. PCC 6803: 0.17 s-1 for spermidine (pH 8.5, 30°C) [Samasil 2017]; 0.31 s-1 for spermine (pH 8.5, 30°C) [Samasil 2017]
kcat/KM in Synechocystis sp. PCC 6803: 0.37 mM-1 s-1 for spermidine (pH 8.5, 30°C) [Samasil 2017]; 3.16 mM-1 s-1 for spermine (pH 8.5, 30°C) [Samasil 2017]
Function in Synechocystis sp. PCC 6803: metabolism (residues Gln94, Tyr403 and Thr440 are predicted to be important in the active site) [Samasil 2017]
pH optimum in Synechocystis sp. PCC 6803: 8.5 [Samasil 2017]
Temperature optimum in Synechocystis sp. PCC 6803: 30 °C [Samasil 2017]
Cloning in Synechocystis sp. PCC 6803: expression in Escherichia coli [Samasil 2017]
Purification in Synechocystis sp. PCC 6803: recombinant protein [Samasil 2017]
Names used in Synechocystis sp. PCC 6803: slr5093 [Samasil 2017]

Protein in Bos taurus: studied in [Bonaiuto 2015]
Substrates and products in Bos taurus: N,N'-bis(3-aminopropyl)ethylenediamine + O2 + H2O -> ? [Bonaiuto 2015]; N1-acetylspermine + O2 + H2O -> ? [Bonaiuto 2015]; spermidine + O2 + H2O -> ? [Bonaiuto 2015]; spermine + O2 + H2O -> spermidine + 3-aminopropanal + H2O2 [Bonaiuto 2015]
Inhibitors (-) in Bos taurus: N,N'-bis(2,3-butadienyl)-1,4-butanediamine (i.e. MDL72527) [Bonaiuto 2015]; triethylenetetramine (competitive inhibitor with spermine as substrate) [Bonaiuto 2015]
Ki in Bos taurus: 0.172 mM for triethylenetetramine (pH 7.2, 37°C, with spermine as substrate) [Bonaiuto 2015]
KM in Bos taurus: 0.211 mM for spermine (pH 7.2, 37°C) [Bonaiuto 2015]; 1.898 mM for N,N'-bis(3-aminopropyl)ethylenediamine (pH 7.2, 37°C) [Bonaiuto 2015]; 2.125 mM for N1-acetylspermine (pH 7.2, 37°C) [Bonaiuto 2015]; 2.34 mM for spermidine (pH 7.2, 37°C) [Bonaiuto 2015]
Localisation in Bos taurus: mitochondrial matrix [Bonaiuto 2015]
Source tissue in Bos taurus: liver [Bonaiuto 2015]
pH optimum in Bos taurus: 7.2 (assay at) [Bonaiuto 2015]
Temperature optimum in Bos taurus: 37 °C (assay at) [Bonaiuto 2015]

Protein in Homo sapiens: studied in [Lane 2018]
Expression in Homo sapiens: down-regulated (cellular iron levels robustly regulate 13 polyamine pathway proteins. Four proteins are down-regulated (i.e., acireductone dioxygenase 1, methionine adenosyltransferase 2alpha, antizyme and polyamine oxidase) and three proteins are up-regulated (i.e., S-adenosyl methionine decarboxylase, antizyme inhibitor 1 and spermidine/spermine-N1-acetyltransferase 1). Depletion of iron also markedly decreases polyamine pools, (i.e., spermidine and/or spermine, but not putrescine)) [Lane 2018]
Source tissue in Homo sapiens: Caco-2 cell [Lane 2018]; HaCaT cell [Lane 2018]; Hep-G2 cell [Lane 2018]; MCF-7 cell [Lane 2018]; MDA-MB-231 cell [Lane 2018]; SK-MEL-28 cell [Lane 2018]

Protein in Arabidopsis thaliana Columbia-0: PAO3 (Q9LYT1), PAO2 (Q9SKX5) (PAO3 (Q9LYT1): gene AtPAO3) [Fincato 2011]
Natural substrates and products in Arabidopsis thaliana Columbia-0: N1-acetylspermidine + O2 + H2O -> putrescine + 3-acetamidopropanal + H2O2 [Fincato 2011]; N1-acetylspermine + O2 + H2O -> spermidine + N-acetyl-3-aminopropanal + H2O2 [Fincato 2011]; spermidine + O2 + H2O -> putrescine + 3-aminobutanal + H2O2 [Fincato 2011]; spermine + O2 + H2O -> spermidine + 3-aminopropanal + H2O2 [Fincato 2011]
Substrates and products in Arabidopsis thaliana Columbia-0: norspermine + O2 + H2O -> ? [Fincato 2011]

Protein in Arabidopsis thaliana Col-0: PAO3 (Q9LYT1), PAO2 (Q9SKX5), PAO5 (Q9SU79) (PAO3 (Q9LYT1): AtPAO3; PAO2 (Q9SKX5): AtPAO2; PAO5 (Q9SU79): AtPAO5) [Fincato 2012]
Natural substrates and products in Arabidopsis thaliana Col-0: spermidine + O2 + H2O -> putrescine + 3-aminobutanal + H2O2 [Fincato 2012]; spermine + O2 + H2O -> spermidine + 3-aminopropanal + H2O2 [Fincato 2012]
Substrates and products in Arabidopsis thaliana Col-0: AtPAO3 is twofold more active with spermidine than with spermine [Fincato 2012]; AtPAO2 is equally active with spermine and spermidine [Fincato 2012]

Protein in Oryza sativa cv. Nipponbare: studied in [Liu 2014]
Substrates and products in Oryza sativa cv. Nipponbare: N1-acetylspermine + O2 + H2O -> spermidine + 3-acetamidopropanal + H2O2 [Liu 2014]; norspermine + O2 + H2O -> ? (the recombinant OsPAO1 enzyme prefers therospermine as a substrate at pH 6.0 and spermine at pH 8.5) [Liu 2014]; spermine + O2 + H2O -> spermidine + 3-aminopropanal + H2O2 (the recombinant OsPAO1 enzyme prefers therospermine as a substrate at pH 6.0 and spermine at pH 8.5) [Liu 2014]; thermospermine + O2 + H2O -> ? (the recombinant OsPAO1 enzyme prefers therospermine as a substrate at pH 6.0 and spermine at pH 8.5) [Liu 2014]

Protein in Hordeum vulgare: studied in [Kondo 2008]
Source tissue in Hordeum vulgare: seedling [Kondo 2008]
Purification in Hordeum vulgare: native enzyme partially from leaves by ammonium sulfate fractionation [Kondo 2008]
Application in Hordeum vulgare: analysis (the seedling polyamine oxidase is used for development of colorimetric assay methods to determine total polyamine, i.e. spermidine and spermine, and spermine concentrations in whole blood of humans, respectively, mechanism, overview) [Kondo 2008]

Protein in Rattus norvegicus: female Sprague-Dawley rats [Liao 2009]
Source tissue in Rattus norvegicus: alveolar macrophage (from Pneumocystis carinii infected rats) [Liao 2009]; lung [Liao 2009]
Names used in Rattus norvegicus: PAO [Liao 2009]

Protein in Plantae: studied in [Bordenave 2019]
Function in Plantae: evolution (identification of four polyamine oxidase subfamilies in plants. Subfamily PAO back conversion 1 (PAObc1) is present on every lineage included in these analyses. Subfamily PAObc2 is exclusively present in vascular plants. The only terminal catabolism (TC) PAO subfamily was lost in Superasterids but it is present in all other land plants. Subfamily PAObc3 is the result of a gene duplication event preceding Angiosperm diversification, followed by a gene extinction in Monocots. Differential conserved protein motifs exist for each subfamily of plant PAOs) [Bordenave 2019]

References:
[Kondo 2008] Kondo, T.; Yamamoto, K.; Kimata, A.; Ueyama, J.; Hori, Y.; Takagi, K. Association of glycemic profiles with whole blood polyamine among middle-aged Japanese men: colorimetric assay using oat and barley seedling polyamine oxidase (2008), Environ. Health Prev. Med., 13, 43-51.
[Liao 2009] Liao, C.P.; Lasbury, M.E.; Wang, S.H.; Zhang, C.; Durant, P.J.; Murakami, Y.; Matsufuji, S.; Lee, C.H. Pneumocystis mediates overexpression of antizyme inhibitor resulting in increased polyamine levels and apoptosis in alveolar macrophages (2009), J. Biol. Chem., 284, 8174-8184.
[Fincato 2012] Fincato, P.; Moschou, P.N.; Ahou, A.; Angelini, R.; Roubelakis-Angelakis, K.A.; Federico, R.; Tavladoraki, P. The members of Arabidopsis thaliana PAO gene family exhibit distinct tissue- and organ-specific expression pattern during seedling growth and flower development (2012), Amino Acids, 42, 831-841.
[Fincato 2011] Fincato, P.; Moschou, P.N.; Spedaletti, V.; Tavazza, R.; Angelini, R.; Federico, R.; Roubelakis-Angelakis, K.A.; Tavladoraki, P. Functional diversity inside the Arabidopsis polyamine oxidase gene family (2011), J. Exp. Bot., 62, 1155-1168.
[Bonaiuto 2015] Bonaiuto, E.; Grancara, S.; Martinis, P.; Stringaro, A.; Colone, M.; Agostinelli, E.; Macone, A.; Stevanato, R.; Vianello, F.; Toninello, A.; Di Paolo, M.L. A novel enzyme with spermine oxidase properties in bovine liver mitochondria identification and kinetic characterization (2015), Free Radic. Biol. Med., 81, 88-99 .
[Liu 2014] Liu, T.; Kim, D.W.; Niitsu, M.; Berberich, T.; Kusano, T. Oryza sativa polyamine oxidase 1 back-converts tetraamines, spermine and thermospermine, to spermidine (2014), Plant Cell Rep., 33, 143-151 .
[Lane 2018] Lane, D.J.R.; Bae, D.H.; Siafakas, A.R.; Suryo Rahmanto, Y.; Al-Akra, L.; Jansson, P.J.; Casero, R.A.; Richardson, D.R. Coupling of the polyamine and iron metabolism pathways in the regulation of proliferation Mechanistic links to alterations in key polyamine biosynthetic and catabolic enzymes (2018), Biochim. Biophys. Acta Mol. Basis Dis., 1864, 2793-2813 .
[Bordenave 2019] Bordenave, C.D.; Granados Mendoza, C.; Jimenez Bremont, J.F.; Garriz, A.; Rodriguez, A.A. Defining novel plant polyamine oxidase subfamilies through molecular modeling and sequence analysis (2019), BMC Evol. Biol., 19, 28 .
[Samasil 2017] Samasil, K.; Lopes de Carvalho, L.; Maeenpaeae, P.; Salminen, T.A.; Incharoensakdi, A. Biochemical characterization and homology modeling of polyamine oxidase from cyanobacterium Synechocystis sp. PCC 6803 (2017), Plant Physiol. Biochem., 119, 159-169 .